Ortholog: iron-sulfur cluster assembly 2
KEGG ortholog K22072
Symbol: ISCA2

[Diseases]
Multiple mitochondrial dysfunctions syndrome (H01894)

[Functional classification]
KEGG Orthology (KO) > Brite Hierarchies > Protein families: genetic information processing > Mitochondrial biogenesis
Mitochondrial biogenesis > Mitochondrial quality control factors > Regulator of mitochondrial biogenesis > Proteins involved in Fe-S cluster biogenesis

[Genes in model organisms]
Homo sapiens (human): ISCA2
Mus musculus (house mouse): Isca2
Drosophila melanogaster (fruit fly): CG13623
Caenorhabditis elegans (nematode): Y54G11A.9
Saccharomyces cerevisiae (budding yeast): ISA2
Arabidopsis thaliana (thale cress): AT5G03905
Rattus norvegicus (rat): Isca2
Danio rerio (zebrafish): isca2
Schizosaccharomyces pombe (fission yeast): isa2
Oryza sativa japonica (Japanese rice): 4345405

[Cross-references]
COG: COG0316

[References]
Sheftel AD et al. The human mitochondrial ISCA1, ISCA2, and IBA57 proteins are required for [4Fe-4S] protein maturation. Mol Biol Cell 23:1157-66 (2012) PMID:22323289
